superpathway of purine nucleotides de novo biosynthesis II

Source: MetaCyc pathway diagram

Processes:
1. gln + PRPP + H2O <=> 5-phospho-β-D-ribosylamine + diphosphate + glu
   catalysed by: ATase; Ade4 (needs or is activated by Mg2+) (inhibited by Co2+, ATP, AMP, ADP, Zn2+, Ca2+, GTP, Fe2+, ITP); Ade4 (needs or is activated by Mg2+) (inhibited by Zn2+, GTP, ADP, Ca2+, Co2+, ITP, AMP, Fe2+, ATP); PurF (needs or is activated by GTP, Mg2+, GDP) (inhibited by ADP, IMP, L-2-amino-4-oxo-5-chloropentanoate, GMP, XMP, iodoacetamide, p-mercuribenzoate, 6-diazo-5-oxonorleucine, AMP)
2. 5-phospho-β-D-ribosylamine + gly + ATP => GAR + H+ + phosphate + ADP
   catalysed by: PurD (inhibited by adenosine 5'[β,γ-methylene]triphosphate, β-alanine, 5-phospho-β-D-ribosylamine); GART [cytoplasm]; bifunctional purine biosynthetic protein ADE5,7 (needs or is activated by K+, Mg2+) (inhibited by AMP)
3. formate + GAR + ATP => H+ + FGAR + phosphate + ADP
   catalysed by: PurT
4. ATP + H2O + FGAR + gln => ADP + phosphate + H+ + FGAM + glu
   catalysed by: Ade6 [cytoplasm]; FGAMS [cytoplasm]; PurL
5. FGAM + ATP => phosphate + AIR + ADP + H+
   catalysed by: PurM (needs or is activated by K+, Mg2+) (inhibited by AIR, phosphate, ADP); bifunctional purine biosynthetic protein ADE5,7 (needs or is activated by K+, Mg2+) (inhibited by AMP); GART [cytoplasm]
6. AIR + ATP + hydrogencarbonate => 2 H+ + ADP + phosphate + N5-CAIR
   catalysed by: PurK
7. N5-CAIR => CAIR
   catalysed by: PurE (inhibited by 4-nitro-5-aminoimidazole ribonucleotide)
8. CAIR + ATP + asp => SAICAR + H+ + ADP + phosphate
   catalysed by: PurC (inhibited by IMP, maleate); AIRC; Ade1 (needs or is activated by Mg2+) (inhibited by AICAR, UTP, CTP, AIR)
9. SAICAR <=> AICAR + fumarate
   catalysed by: Ade13; adenylosuccinate lyase; PurB
10. AICAR + a 10-formyltetrahydrofolate <=> a tetrahydrofolate + FAICAR
   catalysed by: PurH; bifunctional purine biosynthesis protein ADE17; bifunctional purine biosynthesis protein ADE16; ATIC
11. FAICAR <=> IMP + H2O
   catalysed by: bifunctional purine biosynthesis protein ADE17; ATIC; PurH; bifunctional purine biosynthesis protein ADE16; PurO
12. IMP + H2O + NAD+ <=> XMP + H+ + NADH
   catalysed by: IMPDH; GuaB (needs or is activated by ammonium, Rb+, K+, Cs+) (inhibited by GMP, 3-deaza-GMP, ribavirin-5'-monophosphate); IMPD 2; inosine-5'-monophosphate dehydrogenase; IMPD 1 (inhibited by mizoribine 5'-monophosphate); IMP dehydrogenase
13. ATP + H2O + gln + XMP => 2 H+ + diphosphate + glu + AMP + GMP
   catalysed by: GMP synthase; GuaA (needs or is activated by Mg2+) (inhibited by acivicin, 5,5'-dithio-bis-2-nitrobenzoate, 6-diazo-5-oxonorleucine, 3-bromopyruvate, diphosphate, tris, N2-hydroxyguanosine 5'-monophosphate, p-chloromercuribenzoate, psicofuranine)
14. GMP + ATP <=> ADP + GDP
   catalysed by: guanylate kinase; Gmk (needs or is activated by K+, ammonium, Mg2+) (inhibited by AMP, dXMP, IMP, dGTP, GDP, GTP, guanosine); AT2G41880
15. GTP + asp + IMP => phosphate + GDP + 2 H+ + adenylo-succinate
   catalysed by: Ade12 (needs or is activated by Mg2+) (inhibited by chloride, ADP, GDP, hydroxylamine, ATP, AMP, GMP, Mn2+, Zn2+); AT3G57610; PurA (needs or is activated by Mg2+) (inhibited by ppGp, ppGpp, Zn2+)
16. adenylo-succinate <=> fumarate + AMP
   catalysed by: Ade13; adenylosuccinate lyase; PurB
17. GDP + a reduced thioredoxin => an oxidized thioredoxin + dGDP + H2O
   catalysed by: ribonucleoside-diphosphate reductase (ribonucleoside-diphosphate reductase, small subunit R2, ribonucleoside-diphosphate reductase, large subunit R1, ribonucleoside-diphosphate reductase, small subunit R4); ribonucleoside-diphosphate reductase (AT3G23580, AT2G21790); RDPR-I (NrdB, NrdA)
18. GDP + a reduced NrdH glutaredoxin-like protein => an oxidized NrdH glutaredoxin-like protein + H2O + dGDP
   catalysed by: ribonucleoside-diphosphate reductase 2 (NrdF, NrdE) (needs or is activated by ATP) (inhibited by dATP)
19. ATP + dGDP => ADP + dGTP
   catalysed by: Adk; Ndk; AT4G09320; nucleoside diphosphate kinase (NDK B, NDK A); nucleoside diphosphate kinase
20. ADP + a reduced thioredoxin => an oxidized thioredoxin + dADP + H2O
   catalysed by: ribonucleoside-diphosphate reductase (AT3G23580, AT2G21790); RDPR-I (NrdB, NrdA); ribonucleoside-diphosphate reductase (ribonucleoside-diphosphate reductase, small subunit R2, ribonucleoside-diphosphate reductase, large subunit R1, ribonucleoside-diphosphate reductase, small subunit R4)
21. ADP + a reduced NrdH glutaredoxin-like protein => dADP + H2O + an oxidized NrdH glutaredoxin-like protein
   catalysed by: ribonucleoside-diphosphate reductase 2 (NrdF, NrdE)
22. dADP + ATP => dATP + ADP
   catalysed by: Ndk; AT4G09320; nucleoside diphosphate kinase (NDK B, NDK A); nucleoside diphosphate kinase
23. ATP + GDP => GTP + ADP
   catalysed by: Adk; nucleoside diphosphate kinase (NDK B, NDK A); nucleoside diphosphate kinase; Ndk; AT4G09320
24. ATP + AMP <=> 2 ADP
   catalysed by: Adk (needs or is activated by Mg2+) (inhibited by Bz2ATP, Ap5A); AT5G60340; AK 5; YDR226W
25. GTP + formate + H+ => dGTP + CO2 + H2O
   catalysed by: NrdD (needs or is activated by dTTP) (inhibited by dATP)
26. formate + H+ + ATP => H2O + dATP + CO2
   catalysed by: NrdD (needs or is activated by dGTP) (inhibited by dATP, dTTP)

Identifier: DENOVOPURINE2-PWY
